Relations of Homo sapiens FCGR2B in Comparative Toxicogenomics Database, through Pathway Commons

FCGR2B is affected by 2,2',4,4',5,5'-hexachlorobiphenyl [PMID 23146750]; 2,4,6-trinitrobenzenesulfonic acid [PMID 19524605]; 4-(ethoxymethylene)-2-phenyloxazol-5-one [PMID 17374397]; S-(1,2-dichlorovinyl)-L-cysteine [PMID 35811015]; all-trans-retinoic acid [PMID 15498508, 15894607, 33167477]; cadmium atom [PMID 24376830]; cinnamaldehyde [PMID 19524605]; eugenol [PMID 17374397]; lipopolysaccharide [PMID 21461237, 31059760, 31270303, 35811015]; methotrexate [PMID 17400583]; methyl methanesulfonate [PMID 23649840]; nickel atom [PMID 24768652, 25583101]; nickel sulfate [PMID 17374397]; paracetamol [PMID 31059760]; quercetin [PMID 15309432]; silicon dioxide [PMID 25895662]; tamibarotene [PMID 15498508]; valproic acid [PMID 29154799].